Pathway figure: Working model representing the proposed signaling pathways induced by vitamin D signaling in regulating skeletal muscle mass
Paper: Inhibition of Stat3 signaling ameliorates atrophy of the soleus muscles in mice lacking the vitamin D receptor. Suchitra D. Gopinath. Skelet Muscle. 2017;7:2. PMC5264327, F8
Candidate Homo sapiens genes, from OCR of the figure and alias matching: VDR, IL6, IL6R, RPS6, SMAD3, STAT3, FOXO3, BNIP3, EBP
Candidate Mus musculus genes, from OCR of the figure and alias matching: Vdr, Il6, Actr2, Rps6, Smad3, Stat3, Foxo3, Bnip3, Ebp

Caption: Working model representing the proposed signaling pathways induced by vitamin D signaling in regulating skeletal muscle mass. Active vitamin D bound to vitamin D receptors maintains proteostasis by inhibiting p-Stat3 signaling and downstream C/EBP δ activity, thereby inhibiting the production of Myostatin. In fast muscles, active vitamin D additionally promotes p-Stat5 expression that could function to inhibit Stat3 expression and function. In the absence of vitamin D signaling, increased levels of Myostatin induces p-Smad3 signaling, which in turn inhibits components of the mTOR pathway, p-p70S6 kinase, and p-rpS6. Translocation of active FOXO3 into the nucleus due to reduced mTOR pathway signaling can upregulate the expression of various atrogenes. Paradoxically, autophagy regulators and targets of FOXO3 signaling, LC3b and Bnip3, display decreased expression, suggesting a block in the autophagic process and possibly an inhibition of recruitment of FOXO3 to the promoters of these genes. Additionally, active vitamin D reduces IL-6 production in slow muscles, possibly through the inhibition of the NF-kb complex that further attenuates p-Stat3 signaling
